Selenocysteinyl-tRNA(Sec) biosynthesis in Leishmania donovani

Class: Aminoacyl-tRNA biosynthesis

Sub-pathway: selenocysteinyl-tRNA(Sec) from L-seryl-tRNA(Sec) (archaeal/eukaryal route)
Step 2 of 2: O-phosphoseryl-tRNA(Sec) selenium transferase, gene SepSecS, UniProt A0A3S7WQS5, EC 2.9.1.2
  O-phospho-L-seryl-tRNA(Sec) + selenophosphate + H2O = L-selenocysteinyl-tRNA(Sec) + 2 phosphate [RHEA:25041] PMID:26586914
  Cofactors: pyridoxal 5'-phosphate
  Location: Cytoplasm
  Evidence for the pathway: experimental (PMID:26586914)
